MNXR131800: maltose-6'-phosphate glucosidase

Reaction: alpha-D-glucose 6-phosphate + keto-D-fructose = Leucrose 6'-phosphate + H2O
Not balanced or not checked.
Compounds:
- alpha-D-glucose 6-phosphate (MNXM1105855; chebi:58225), C6H11O9P, charge -2, SMILES O=P([O-])([O-])OC[C@H]1O[C@H](O)[C@H](O)[C@@H](O)[C@@H]1O
- keto-D-fructose (MNXM1363863; chebi:48095), C6H12O6, charge 0, SMILES O=C(CO)[C@@H](O)[C@H](O)[C@H](O)CO
- Leucrose 6'-phosphate (MNXM168226; sabiorkM:28463)
- H2O (WATER; mnx:WATER), H2O, charge 0, SMILES [H]O[H]
EC numbers: 3.2.1.122 (maltose-6'-phosphate glucosidase)

The same reaction in each source database:
- SABIO-RK 13160: H2O + Leucrose 6'-phosphate = alpha-D-Glucose 6-phosphate + D-Fructose
